Published model iCR744: CoA Catabolism
Organism: an organism that the file does not name
1 reaction and 1 gene.
The model file names no subsystems; reactions are grouped by the subsystem or pathway that their identifiers have in BiGG, VMH, KEGG or MetaCyc, so a group may be only a fragment of its pathway.

1. Hydrolase Class ( RXN R02973), EC 3.5.1.92
   h2o + ptth -> cysam + pnto-R  (cytoplasm)
   Genes: Rfer_0828